Pathway: 1-deoxy-D-xylulose 5-phosphate biosynthesis
Organism: Yersinia pseudotuberculosis serotype IB (strain PB1/+)

Class: Metabolic intermediate biosynthesis

Sub-pathway: 1-deoxy-D-xylulose 5-phosphate from D-glyceraldehyde 3-phosphate and pyruvate
Step 1 of 1: 1-deoxy-D-xylulose-5-phosphate synthase, gene dxs (YPTS_0980), UniProt B2K6T7, EC 2.2.1.7
  D-glyceraldehyde 3-phosphate + pyruvate + H(+) = 1-deoxy-D-xylulose 5-phosphate + CO2 [RHEA:12605]
  Cofactors: Mg(2+), thiamine diphosphate
  Function: Catalyzes the acyloin condensation reaction between C atoms 2 and 3 of pyruvate and glyceraldehyde 3-phosphate to yield 1-deoxy-D-xylulose-5-phosphate (DXP).
  Evidence for the pathway: by sequence model
